Organism: Geobacter sulfurreducens (strain ATCC 51573 / DSM 12127 / PCA)

Sub-pathway: 3-deoxy-D-manno-octulosonate from D-ribulose 5-phosphate
Step 2 of 3: 2-dehydro-3-deoxyphosphooctonate aldolase, gene kdsA (GSU1894), UniProt P61655, EC 2.5.1.55
  D-arabinose 5-phosphate + phosphoenolpyruvate + H2O = 3-deoxy-alpha-D-manno-2-octulosonate-8-phosphate + phosphate [RHEA:14053]
  Location: Cytoplasm
  Evidence for the pathway: by sequence model

Pathway: 3-deoxy-D-manno-octulosonate biosynthesis (carbohydrate biosynthesis) in Geobacter sulfurreducens (strain ATCC 51573 / DSM 12127 / PCA).
